Deleted entry
EC 3.1.1.9
Class: Hydrolases > Acting on ester bonds > Carboxylic-ester hydrolases

## Comment
- Deleted entry: benzoylcholinesterase; a side reaction of EC 3.1.1.8 cholinesterase

## History
- EC 3.1.1.9 created 1961, deleted 1972
